Organism: Arabidopsis thaliana
Source: GreenCells
Tissue: root

Published markers (11):
- ANL2 (Homeobox-leucine zipper family protein / lipid-binding START domain-containing protein): ANL2; https://doi.org/10.1104/pp.18.01482
- AT1G10990 (uncharacterized protein): AT1G10990; https://doi.org/10.1104/pp.18.01482
- AT1G13730 (Nuclear transport factor 2 (NTF2) family protein with RNA binding (RRM-RBD-RNP motifs) domain-containing protein): AT1G13730; https://doi.org/10.1104/pp.18.01482
- AT1G33750 (Terpenoid cyclases/Protein prenyltransferases superfamily protein): TPS22; https://doi.org/10.1104/pp.18.01482
- AT5G66800 (membrane-associated kinase regulator-like protein): AT5G66800; https://doi.org/10.1104/pp.18.01482
- GPAT8 (glycerol-3-phosphate acyltransferase 8): GPAT8; https://doi.org/10.1104/pp.18.01482
- KAN (Homeodomain-like superfamily protein): KAN1; https://doi.org/10.1104/pp.18.01482
- sks15 (SKU5 similar 15): sks15; https://doi.org/10.1104/pp.18.01482
- TTG2 (WRKY family transcription factor family protein): WRKY44; https://doi.org/10.1104/pp.18.01482
- XTH17 (xyloglucan endotransglucosylase/hydrolase 17): XTH17; https://doi.org/10.1104/pp.18.01482
- XYL1 (alpha-xylosidase 1): XYL1; https://doi.org/10.1104/pp.18.01482

Cell type: Atrichoblasts, root
